Reaction: L-leucine (MNXM1106761) [side 1] + Na(+) (MNXM27) [side 2] + L-tyrosine (MNXM76) [side 2] = L-leucine (MNXM1106761) [side 2] + Na(+) (MNXM27) [side 1] + L-tyrosine (MNXM76) [side 1]
Mass and charge balanced. Transport between compartments.

The same reaction in each source database:
- BiGG: Sodium [cytosol] + L-Tyrosine [cytosol] + L-Leucine [extracellular] = L-Leucine [cytosol] + Sodium [extracellular] + L-Tyrosine [extracellular]
- VMH: Sodium [extracellular] + L-leucine [cytosol] + L-tyrosine [extracellular] => Sodium [cytosol] + L-tyrosine [cytosol] + L-leucine [extracellular]

Names: Y+LAT2 Utilized transport

Source identifiers: BiGG r1785, VMH r1785
MetaNetX MNXR105712
